Major pathways for transmembrane and intracellular Ca2+ transport
The Potential Role of Calcium Channels in Pulmonary Hypertension. Ping Wu, et al. Biomed Res Int. 2026;2026(NA). PMC13140825, F3

Major pathways for transmembrane and intracellular Ca2+ transport. (1) Extracellular influx: Ca2+ enters via plasma membrane channels, including VDCCs, ROCCs, SOCCs, TRP channels, and Piezo proteins. (2) SR cycling: Ca2+ is released from SR stores via IP3Rs and RyRs, and reaccumulated by the SERCA pump. (3) Mitochondrial regulation: Ca2+ crosses the OMM via the VDAC and enters the matrix through the MCU on the IMM. Efflux occurs via the NCLX and the MPTP. Notes: ANT, adenine nucleotide translocator; CypD, cyclophilin D; IMM, inner mitochondrial membrane; IMS, mitochondrial intermembrane space; IP3R, inositol 1,4,5‐trisphosphate receptor; MCU, mitochondrial calcium uniporter; MPTP, mitochondrial permeability transition pore; NCLX, mitochondrial Na+/Ca2+ exchanger; OMM, outer mitochondrial membrane; ROCC, receptor‐operated calcium channel; RyR, ryanodine receptor; SERCA, sarco/endoplasmic reticulum Ca2+‐ATPase; SOCC, store‐operated calcium channel; SR: sarcoplasmic reticulum; TRP, transient receptor potential; VDAC, voltage‐dependent anion channel; VDCC, voltage‐dependent calcium channel. This figure was created by the authors
